Left side:
- 1,2-dihexadecanoyl-sn-glycero-3-phosphate [1,2-dihexadecanoyl-sn-glycerol-3-phosphate(2−)]: CHEBI:72859; formula C35H67O8P, charge -2; SMILES CCCCCCCCCCCCCCCC(=O)OC[C@H](COP(=O)([O-])[O-])OC(=O)CCCCCCCCCCCCCCC
- H2O [water]: CHEBI:15377; formula H2O, charge 0; SMILES O
Right side:
- 1-hexadecanoyl-sn-glycero-3-phosphate [1-palmitoyl-sn-glycerol 3-phosphate(2−)]: CHEBI:57518; formula C19H37O7P, charge -2; SMILES CCCCCCCCCCCCCCCC(=O)OC[C@@H](O)COP(=O)([O-])[O-]
- hexadecanoate: CHEBI:7896; formula C16H31O2, charge -1; SMILES CCCCCCCCCCCCCCCC(=O)[O-]
- H(+) [hydron]: CHEBI:15378; formula H, charge 1; SMILES [H+]
Reaction SMILES (left to right): CCCCCCCCCCCCCCCC(=O)OC[C@H](COP(=O)([O-])[O-])OC(=O)CCCCCCCCCCCCCCC.[H]O[H]>>CCCCCCCCCCCCCCCC(=O)OC[C@@H](O)COP(=O)([O-])[O-].CCCCCCCCCCCCCCCC(=O)[O-].[H+]
Status: approved, chemically balanced.

Enzymes curated in Swiss-Prot (4 proteins, 4 organisms):
- Cricetulus griseus (Chinese hamster) (Cricetulus barabensis griseus): PLA2G6, 85/88 kDa calcium-independent phospholipase A2 (A0A3L7I2I8; physiological direction left-to-right; experimental; PMID:9079687)
- Homo sapiens (Human): PLA2G6, 85/88 kDa calcium-independent phospholipase A2 (O60733; physiological direction left-to-right; by similarity)
- Mus musculus (Mouse): Pla2g6, 85/88 kDa calcium-independent phospholipase A2 (P97819; physiological direction left-to-right; by similarity)
- Rattus norvegicus (Rat): Pla2g6, 85/88 kDa calcium-independent phospholipase A2 (P97570; physiological direction left-to-right; by similarity)

Literature: PMID:9079687

These participants make up RHEA:63304: 1,2-dihexadecanoyl-sn-glycero-3-phosphate + H2O = 1-hexadecanoyl-sn-glycero-3-phosphate + hexadecanoate + H(+)
Specific form of: a 1,2-diacyl-sn-glycero-3-phosphate + H2O = a 1-acyl-sn-glycero-3-phosphate + a fatty acid + H(+) (RHEA:44420)
